A drug

Efficacy
  Anti-inflammatory, Joint function improving agent

Targets
  PTGS2 (COX2)
  MMP1

Pathways of the targets
  Rheumatoid arthritis (hsa05323)

Name of this drug: Diclofenac etalhyaluronate sodium (JAN)
KEGG drug D11020
Also called: Joycle (TN)

Classification
  Therapeutic category of drugs in Japan > 3  Agents affecting metabolism > 39  Other agents affecting metabolism > 399  Miscellaneous > 3999  Others
  Target-based classification of drugs > Enzymes > Oxidoreductases (EC1) > Prostaglandin synthase > PTGS2 (COX2)
  Target-based classification of drugs > Enzymes > Hydrolases (EC3) > Metallo peptidases > MMP1
  New drug approvals in Japan [br08318.html] > Drugs with new active ingredients

Comment
  Therapeutic category: 3999
  Chemical structure group: DG02959
  Product (DG02959): D11020<JP>

Cross-references
  PubChem: 348350492
